Paenibacillus Central Carbon Metabolism (SBML model, repository QTB-HHU/Paenibacillus) (part 1 of 2)

This model is described in the article:
Model assisted genome annotation reveals Paenibacillus polymyxa as an efficient symbiont and a potential host for fuels and chemicals production
Adhakha N, Pfau T, Ebenhh O, Yazdani SS


Species
- 2-phospho-D-glycerate: symbol _2__45__PG; initial 1; CHEBI:CHEBI&3A58289; PubChem 40467846; KEGG C00631; cas 2553-59-5. FORMULA: C3H4O7P1 Charge: -3
- H2O: symbol WATER; initial 1; CHEBI:CHEBI&3A15377; PubChem 962; KEGG C00001; cas 7732-18-5. FORMULA: H2O1 Charge: 0
- phosphoenolpyruvate: symbol PHOSPHO__45__ENOL__45__PYRUVATE; initial 1; CHEBI:CHEBI&3A58702; cas 73-89-2; PubChem 3674425; cas 138-08-9; KEGG C00074. FORMULA: C3H2O6P1 Charge: -3
- bicarbonate: symbol HCO3; initial 1; PubChem 769; CHEBI:CHEBI&3A17544; cas 71-52-3; KEGG C00288; cas 144-55-8. FORMULA: C1H1O3 Charge: -1
- H+: symbol PROTON; initial 1; PubChem 1038; CHEBI:CHEBI&3A15378; cas 12408-02-5; KEGG C00080. FORMULA: H1 Charge: 1
- CO2: symbol CARBON__45__DIOXIDE; initial 1; KEGG C00011; CHEBI:CHEBI&3A16526; PubChem 280; cas 124-38-9. FORMULA: C1O2 Charge: 0
- β-D-glucose: symbol GLC; initial 1; cas 50-99-7; CHEBI:CHEBI&3A15903; KEGG C00221; PubChem 64689. FORMULA: C6H12O6 Charge: 0
- ATP: initial 1; CHEBI:CHEBI&3A30616; PubChem 5461108; CHEBI:CHEBI&3A15422; KEGG C00002; cas 56-65-5. FORMULA: C10H12N5O13P3 Charge: -4
- ADP: initial 1; CHEBI:CHEBI&3A456216; PubChem 7058055; cas 20398-34-9; KEGG C00008; cas 58-64-0. FORMULA: C10H12N5O10P2 Charge: -3
- β-D-glucose 6-phosphate: symbol GLC__45__6__45__P; initial 1; CHEBI:CHEBI&3A58247; PubChem 21604865; KEGG C01172. FORMULA: C6H11O9P1 Charge: -2
- succinate: symbol SUC; initial 1; CHEBI:CHEBI&3A30031; PubChem 160419; KEGG C00042; cas 110-15-6. FORMULA: C4H4O4 Charge: -2
- coenzyme A: symbol CO__45__A; initial 1; CHEBI:CHEBI&3A57287; PubChem 25113190; cas 85-61-0; KEGG C00010. FORMULA: C21H32N7O16P3S1 Charge: -4
- succinyl-CoA: symbol SUC__45__COA; initial 1; PubChem 25245777; KEGG C00091; cas 604-98-8. FORMULA: C25H35N7O19P3S1 Charge: -5
- phosphate: symbol Pi; initial 1; KEGG C00009; cas 14265-44-2. FORMULA: H1O4P1 Charge: -2
- NAD+: symbol NAD; initial 1; CHEBI:CHEBI&3A57540; PubChem 15938971; KEGG C00003; cas 53-84-9. FORMULA: C21H26N7O14P2 Charge: -1
- BUTANEDIOL: initial 1. FORMULA: C4H10O2 Charge: 0
- NADH: initial 1; CHEBI:CHEBI&3A57945; PubChem 21604869; cas 58-68-4; KEGG C00004. FORMULA: C21H27N7O14P2 Charge: -2
- (R)-acetoin: symbol CPD__45__10353; initial 1; PubChem 439314; KEGG C00810; CHEBI:CHEBI&3A15686. FORMULA: C4H8O2 Charge: 0
- acetaldehyde: symbol ACETALD; initial 1; PubChem 177; CHEBI:CHEBI&3A15343; KEGG C00084; cas 75-07-0. FORMULA: C2H4O1 Charge: 0
- acetyl-CoA: symbol ACETYL__45__COA; initial 1; CHEBI:CHEBI&3A57288; PubChem 45266541; cas 72-89-9; KEGG C00024. FORMULA: C23H34N7O17P3S1 Charge: -4
- α-D-glucose 6-phosphate: symbol ALPHA__45__GLC__45__6__45__P; initial 1; CHEBI:CHEBI&3A58225; PubChem 21604864; KEGG C00668. FORMULA: C6H11O9P1 Charge: -2
- D-fructose 6-phosphate: symbol FRUCTOSE__45__6P; initial 1; CHEBI:CHEBI&3A57634; PubChem 21604863; KEGG C00085; cas 643-13-0. FORMULA: C6H11O9P1 Charge: -2
- 6-phospho D-glucono-1,5-lactone: symbol D__45__6__45__P__45__GLUCONO__45__DELTA__45__LACTONE; initial 1; CHEBI:CHEBI&3A57955; PubChem 46926335; KEGG C01236; cas 2641-81-8. FORMULA: C6H9O9P1 Charge: -2
- 6-phospho D-gluconate: symbol CPD__45__2961; initial 1; CHEBI:CHEBI&3A58759; PubChem 36688186; KEGG C00345. FORMULA: C6H10O10P1 Charge: -3
- oxaloacetate: symbol OXALACETIC_ACID; initial 1; PubChem 164550; CHEBI:CHEBI&3A16452; KEGG C00036; cas 328-42-7. FORMULA: C4H2O5 Charge: -2
- GLYCERATE: initial 1. FORMULA: C3H5O4 Charge: -1
- 3-phospho-D-glycerate: symbol G3P; initial 1; CHEBI:CHEBI&3A58272; PubChem 25245548; KEGG C00197; cas 820-11-1. FORMULA: C3H4O7P1 Charge: -3
- acetylphosphate: symbol ACETYL__45__P; initial 1; PubChem 4183249; CHEBI:CHEBI&3A22191; cas 19926-71-7; KEGG C00227. FORMULA: C2H3O5P1 Charge: -2
- (S)-malate: symbol MAL; initial 1; cas 6915-15-7; PubChem 5459792; CHEBI:CHEBI&3A15589; cas 97-67-6; KEGG C00149. FORMULA: C4H4O5 Charge: -2
- fumarate: symbol FUM; initial 1; PubChem 5460307; CHEBI:CHEBI&3A29806; KEGG C00122; cas 110-17-8. FORMULA: C4H2O4 Charge: -2
- pyruvate: symbol PYRUVATE; initial 1; PubChem 107735; CHEBI:CHEBI&3A15361; KEGG C00022; cas 127-17-3. FORMULA: C3H3O3 Charge: -1
- citrate: symbol CIT; initial 1; PubChem 31348; CHEBI:CHEBI&3A16947; KEGG C00158; cas 77-92-9. FORMULA: C6H5O7 Charge: -3
- cis-aconitate: symbol CIS__45__ACONITATE; initial 1; PubChem 5459816; CHEBI:CHEBI&3A16383; KEGG C00417; cas 585-84-2. FORMULA: C6H3O6 Charge: -3
- n-butanol: symbol BUTANOL; initial 1; CHEBI:CHEBI&3A28885; PubChem 263; KEGG C06142; cas 71-36-3. FORMULA: C4H10O1 Charge: 0
- butanal: symbol BUTANAL; initial 1; PubChem 261; CHEBI:CHEBI&3A15743; KEGG C01412; cas 123-72-8. FORMULA: C4H8O1 Charge: 0
- AMP: initial 1; PubChem 15938965; CHEBI:CHEBI&3A456215; KEGG C00020; cas 61-19-8. FORMULA: C10H12N5O7P1 Charge: -2
- acetate: symbol ACET; initial 1; PubChem 175; CHEBI:CHEBI&3A30089; cas 64-19-7; KEGG C00033; cas 71-50-1. FORMULA: C2H3O2 Charge: -1
- PROPANE-1-2-DIOL: symbol PROPANE__45__1__45__2__45__DIOL; initial 1. FORMULA: C3H8O2 Charge: 0
- ACETOL: initial 1. FORMULA: C3H6O2 Charge: 0
- dihydroxyacetone: symbol DIHYDROXYACETONE; initial 1; PubChem 670; CHEBI:CHEBI&3A16016; KEGG C00184; cas 96-26-4. FORMULA: C3H6O3 Charge: 0
- dihydroxyacetone phosphate: symbol DIHYDROXY__45__ACETONE__45__PHOSPHATE; initial 1; CHEBI:CHEBI&3A57642; PubChem 4643300; KEGG C00111; cas 57-04-5. FORMULA: C3H5O6P1 Charge: -2
- 1,3-bisphospho-D-glycerate: symbol DPG; initial 1; PubChem 23405621; KEGG C00236; cas 1981-49-3. FORMULA: C3H4O10P2 Charge: -4
- glycerol: symbol GLYCEROL; initial 1; PubChem 753; CHEBI:CHEBI&3A17754; KEGG C00116; cas 56-81-5. FORMULA: C3H8O3 Charge: 0
- sn-glycerol-3-phosphate: symbol GLYCEROL__45__3P; initial 1; CHEBI:CHEBI&3A57597; PubChem 7048686; KEGG C00093; cas 57-03-4. FORMULA: C3H7O6P1 Charge: -2
- D-threo-isocitrate: symbol THREO__45__DS__45__ISO__45__CITRATE; initial 1; KEGG C00451; cas 320-77-4; cas 30810-51-6; PubChem 5459771; CHEBI:CHEBI&3A15562. FORMULA: C6H5O7 Charge: -3
- 2-oxoglutarate: symbol _2__45__KETOGLUTARATE; initial 1; CHEBI:CHEBI&3A16810; PubChem 164533; KEGG C00026; cas 328-50-7. FORMULA: C5H4O5 Charge: -2
- (S)-3-hydroxybutanoyl-CoA: symbol S__45__3__45__HYDROXYBUTANOYL__45__COA; initial 1; PubChem 44237279; KEGG C01144. FORMULA: C25H38N7O18P3S1 Charge: -4
- acetoacetyl-CoA: symbol ACETOACETYL__45__COA; initial 1; CHEBI:CHEBI&3A15345; PubChem 25245580; KEGG C00332; cas 1420-36-6. FORMULA: C25H36N7O18P3S1 Charge: -4
- RIBOSE-5P: symbol RIBOSE__45__5P; initial 1. FORMULA: Charge: 0
- D-ribulose 5-phosphate: symbol RIBULOSE__45__5P; initial 1; CHEBI:CHEBI&3A58121; PubChem 21144996; KEGG C00199; cas 4151-19-3. FORMULA: C5H9O8P1 Charge: -2
- D-glyceraldehyde 3-phosphate: symbol GAP; initial 1; KEGG C00118; cas 591-57-1; CHEBI:CHEBI&3A59776; PubChem 24794350. FORMULA: C3H5O6P1 Charge: -2
- D-sedoheptulose 7-phosphate: symbol D__45__SEDOHEPTULOSE__45__7__45__P; initial 1; KEGG C05382; CHEBI:CHEBI&3A57483; PubChem 46878379; cas 2646-35-7. FORMULA: C7H13O10P1 Charge: -2
- D-xylulose 5-phosphate: symbol XYLULOSE__45__5__45__PHOSPHATE; initial 1; CHEBI:CHEBI&3A57737; PubChem 5459820; KEGG C00231; cas 60802-29-1. FORMULA: C5H9O8P1 Charge: -2
- D-erythrose 4-phosphate: symbol ERYTHROSE__45__4P; initial 1; CHEBI:CHEBI&3A16897; PubChem 5459862; KEGG C00279; cas 585-18-2. FORMULA: C4H7O7P1 Charge: -2
- methylglyoxal: symbol METHYL__45__GLYOXAL; initial 1; PubChem 880; CHEBI:CHEBI&3A17158; KEGG C00546; cas 78-98-8. FORMULA: C3H4O2 Charge: 0
- β-D-fructofuranose: symbol BETA__45__D__45__FRUCTOSE; initial 1; CHEBI:CHEBI&3A28645; PubChem 439709; KEGG C02336. FORMULA: C6H12O6 Charge: 0
- ethanol: symbol ETOH; initial 1; PubChem 702; CHEBI:CHEBI&3A16236; KEGG C00469; cas 64-17-5. FORMULA: C2H6O1 Charge: 0
- (S)-2-acetolactate: symbol _2__45__ACETO__45__LACTATE; initial 1; CHEBI:CHEBI&3A58476; PubChem 13999770; KEGG C06010. FORMULA: C5H7O4 Charge: -1
- acetoacetate: symbol _3__45__KETOBUTYRATE; initial 1; PubChem 6971017; CHEBI:CHEBI&3A13705; KEGG C00164; cas 541-50-4. FORMULA: C4H5O3 Charge: -1
- butanoyl-CoA: symbol BUTYRYL__45__COA; initial 1; PubChem 25244513; KEGG C00136; cas 2140-48-9. FORMULA: C25H38N7O17P3S1 Charge: -4
- n-butanoate: symbol BUTYRIC_ACID; initial 1; PubChem 104775; CHEBI:CHEBI&3A17968; KEGG C00246; cas 107-92-6. FORMULA: C4H7O2 Charge: -1
- α-D-glucose 1-phosphate: symbol GLC__45__1__45__P; initial 1; CHEBI:CHEBI&3A58601; PubChem 7091266; cas 59-56-3; KEGG C00103. FORMULA: C6H11O9P1 Charge: -2
- formate: symbol FORMATE; initial 1; CHEBI:CHEBI&3A15740; PubChem 283; KEGG C00058; cas 64-18-6. FORMULA: C1H1O2 Charge: -1
- fructose-1-phosphate: symbol FRU1P; initial 1; PubChem 25244216; KEGG C02976; cas 15978-08-2. FORMULA: C6H11O9P1 Charge: -2
- D-glyceraldehyde: symbol GLYCERALD; initial 1; CHEBI:CHEBI&3A17378; PubChem 79014; KEGG C00577; cas 453-17-8; cas 367-47-5. FORMULA: C3H6O3 Charge: 0
- fructose-1,6-bisphosphate: symbol FRUCTOSE__45__16__45__DIPHOSPHATE; initial 1; PubChem 5460765; CHEBI:CHEBI&3A32966; KEGG C00354; cas 488-69-7. FORMULA: C6H10O12P2 Charge: -4
- HYDROXYPROPANAL: initial 1. FORMULA: C3H6O2 Charge: 0
- diacetyl: symbol DIACETYL; initial 1; PubChem 650; CHEBI:CHEBI&3A16583; KEGG C00741; cas 431-03-8. FORMULA: C4H6O2 Charge: 0
- CPD-255: symbol CPD__45__255; initial 1. FORMULA: C4H8O2 Charge: 0
- crotonyl-CoA: symbol CROTONYL__45__COA; initial 1; PubChem 25245057; KEGG C00877; cas 102680-35-3. FORMULA: C25H36N7O17P3S1 Charge: -4
- cellobiose: symbol CELLOBIOSE; initial 1; KEGG C06422; CHEBI:CHEBI&3A36217; PubChem 10712; cas 528-50-7. FORMULA: C12H22O11 Charge: 0
- α-D-xylopyranose: symbol XYLOSE; initial 1; KEGG C01394; CHEBI:CHEBI&3A28518; PubChem 6027; cas 58-86-6. FORMULA: C5H10O5 Charge: 0
- D-XYLULOSE: symbol D__45__XYLULOSE; initial 1. FORMULA: C5H10O5 Charge: 0
- diphosphate: symbol PPI; initial 1; CHEBI:CHEBI&3A45212; PubChem 1023; KEGG C00013; cas 2466-09-3. FORMULA: H1O7P2 Charge: -3
- phosphate: symbol Pi_E; initial 1; fixed; KEGG C00009; cas 14265-44-2. FORMULA: H1O4P1 Charge: -2
- Conserved Quantity of External Protons representing pH: symbol ExtPROTON; initial 1. FORMULA: Charge: 0
- sulfate: symbol SULFATE_E; initial 1; fixed; CHEBI:CHEBI&3A16189; PubChem 1117; KEGG C00059; cas 14808-79-8. FORMULA: O4S1 Charge: -2
- sulfate: symbol SULFATE; initial 1; CHEBI:CHEBI&3A16189; PubChem 1117; KEGG C00059; cas 14808-79-8. FORMULA: O4S1 Charge: -2
- ammonia: symbol AMMONIA_E; initial 1; fixed; PubChem 222; CHEBI:CHEBI&3A32863; KEGG C00014; cas 7664-41-7. FORMULA: H3N1 Charge: 0
- ammonia: symbol AMMONIA; initial 1; PubChem 222; CHEBI:CHEBI&3A32863; KEGG C00014; cas 7664-41-7. FORMULA: H3N1 Charge: 0
- nitrate: symbol NITRATE_E; initial 1; fixed; PubChem 943; CHEBI:CHEBI&3A17632; KEGG C00244; cas 14797-55-8. FORMULA: N1O3 Charge: -1
- nitrate: symbol NITRATE; initial 1; PubChem 943; CHEBI:CHEBI&3A17632; KEGG C00244; cas 14797-55-8. FORMULA: N1O3 Charge: -1
- β-D-glucose: symbol GLC_E; initial 1; fixed; cas 50-99-7; CHEBI:CHEBI&3A15903; KEGG C00221; PubChem 64689. FORMULA: C6H12O6 Charge: 0
- Placeholder for Carbon Uptake: symbol CarbonUptake; initial 1. FORMULA: Charge: 0
- Placeholder for Carbon Uptake: symbol CarbonUptake_E; initial 1; fixed. FORMULA: Charge: 0
- cellobiose: symbol CELLOBIOSE_E; initial 1; fixed; KEGG C06422; CHEBI:CHEBI&3A36217; PubChem 10712; cas 528-50-7. FORMULA: C12H22O11 Charge: 0
- H2O: symbol WATER_E; initial 1; fixed; CHEBI:CHEBI&3A15377; PubChem 962; KEGG C00001; cas 7732-18-5. FORMULA: H2O1 Charge: 0
- α-D-xylopyranose: symbol XYLOSE_E; initial 1; fixed; KEGG C01394; CHEBI:CHEBI&3A28518; PubChem 6027; cas 58-86-6. FORMULA: C5H10O5 Charge: 0
- glycerol: symbol GLYCEROL_E; initial 1; fixed; PubChem 753; CHEBI:CHEBI&3A17754; KEGG C00116; cas 56-81-5. FORMULA: C3H8O3 Charge: 0
- H+: symbol PROTON_E; initial 1; fixed; PubChem 1038; CHEBI:CHEBI&3A15378; cas 12408-02-5; KEGG C00080. FORMULA: H1 Charge: 1
- CO2: symbol CARBON__45__DIOXIDE_E; initial 1; fixed; KEGG C00011; CHEBI:CHEBI&3A16526; PubChem 280; cas 124-38-9. FORMULA: C1O2 Charge: 0
- Placeholder for Carbon output measurements: symbol CarbonOutput; initial 1. FORMULA: Charge: 0
- ethanol: symbol ETOH_E; initial 1; fixed; PubChem 702; CHEBI:CHEBI&3A16236; KEGG C00469; cas 64-17-5. FORMULA: C2H6O1 Charge: 0
- BUTANEDIOL: symbol BUTANEDIOL_E; initial 1; fixed. FORMULA: C4H10O2 Charge: 0
- acetate: symbol ACET_E; initial 1; fixed; PubChem 175; CHEBI:CHEBI&3A30089; cas 64-19-7; KEGG C00033; cas 71-50-1. FORMULA: C2H3O2 Charge: -1
- Placeholder for Carbon output measurements: symbol CarbonOutput_E; initial 1; fixed. FORMULA: Charge: 0
- n-butanol: symbol BUTANOL_E; initial 1; fixed; CHEBI:CHEBI&3A28885; PubChem 263; KEGG C06142; cas 71-36-3. FORMULA: C4H10O1 Charge: 0
- (S)-lactate: symbol L__45__LACTATE; initial 1; PubChem 5460161; CHEBI:CHEBI&3A16651; cas 79-33-4; KEGG C00186. FORMULA: C3H5O3 Charge: -1
- Lactate: symbol Lactate_E; initial 1; fixed. FORMULA: Charge: 0
- n-butanoate: symbol BUTYRIC_ACID_E; initial 1; fixed; PubChem 104775; CHEBI:CHEBI&3A17968; KEGG C00246; cas 107-92-6. FORMULA: C4H7O2 Charge: -1
- formate: symbol FORMATE_E; initial 1; fixed; CHEBI:CHEBI&3A15740; PubChem 283; KEGG C00058; cas 64-18-6. FORMULA: C1H1O2 Charge: -1
- PROPANE-1-2-DIOL: symbol PROPANE__45__1__45__2__45__DIOL_E; initial 1; fixed. FORMULA: C3H8O2 Charge: 0
- acetone: symbol ACETONE; initial 1; CHEBI:CHEBI&3A15347; PubChem 180; KEGG C00207; cas 67-64-1. FORMULA: C3H6O1 Charge: 0
- acetone: symbol ACETONE_E; initial 1; fixed; CHEBI:CHEBI&3A15347; PubChem 180; KEGG C00207; cas 67-64-1. FORMULA: C3H6O1 Charge: 0
- nitrite: symbol NITRITE; initial 1; PubChem 946; CHEBI:CHEBI&3A16301; cas 7697-37-2; KEGG C00088; cas 14797-65-0. FORMULA: N1O2 Charge: -1
- nitrite: symbol NITRITE_E; initial 1; fixed; PubChem 946; CHEBI:CHEBI&3A16301; cas 7697-37-2; KEGG C00088; cas 14797-65-0. FORMULA: N1O2 Charge: -1
- Placeholder for an oxidized carbon structure: symbol C2H2_E; initial 1; fixed. FORMULA: Charge: 0
- Placeholder for a reduced carbon structure: symbol C2H4_E; initial 1; fixed. FORMULA: Charge: 0
- H2: symbol HYDROGEN__45__MOLECULE_E; initial 1; fixed; PubChem 783; CHEBI:CHEBI&3A33251; KEGG C00282; cas 1333-74-0. FORMULA: H2 Charge: 0
- tetrahydrofolate: symbol THF; initial 1; CHEBI:CHEBI&3A57453; PubChem 25790919; cas 135-16-0; KEGG C00101; cas 29347-89-5. FORMULA: C19H21N7O6 Charge: -2
- L-serine: symbol SER; initial 1; CHEBI:CHEBI&3A33384; PubChem 6857581; KEGG C00065; cas 56-45-1. FORMULA: C3H7N1O3 Charge: 0
- 5-methyl-tetrahydrofolate: symbol _5__45__METHYL__45__THF; initial 1; PubChem 146; PubChem 42626431; CHEBI:CHEBI&3A18608; KEGG C00440; cas 134-35-0. FORMULA: C20H23N7O6 Charge: -2
- glycine: symbol GLY; initial 1; PubChem 5257127; CHEBI:CHEBI&3A15428; KEGG C00037; cas 56-40-6. FORMULA: C2H5N1O2 Charge: 0
- 10-formyl-tetrahydrofolate: symbol _10__45__FORMYL__45__THF; initial 1; CHEBI:CHEBI&3A57454; PubChem 46878370; KEGG C00234; cas 2800-34-2. FORMULA: C20H21N7O7 Charge: -2
- aminoimidazole carboxamide ribonucleotide: symbol AICAR; initial 1; PubChem 50986073; CHEBI:CHEBI&3A289555; KEGG C04677; cas 3031-94-5. FORMULA: C9H13N4O8P1 Charge: -2
- L-aspartate: symbol L__45__ASPARTATE; initial 1; CHEBI:CHEBI&3A29991; PubChem 5460294; KEGG C00049; cas 56-84-8. FORMULA: C4H6N1O4 Charge: -1
- adenosine 3',5'-bisphosphate: symbol _3__45__5__45__ADP; initial 1; CHEBI:CHEBI&3A58343; PubChem 23615194; cas 1053-73-2; KEGG C00054. FORMULA: C10H11N5O10P2 Charge: -4
- 5,10-methylenetetrahydrofolate: symbol METHYLENE__45__THF; initial 1; PubChem 9548565; CHEBI:CHEBI&3A15636; KEGG C00143. FORMULA: C20H21N7O6 Charge: -2
- L-glutamine: symbol GLN; initial 1; CHEBI:CHEBI&3A58359; PubChem 6992086; KEGG C00064; cas 56-85-9. FORMULA: C5H10N2O3 Charge: 0
- L-glutamate: symbol GLT; initial 1; PubChem 5460299; CHEBI:CHEBI&3A29985; KEGG C00025; cas 56-86-0. FORMULA: C5H8N1O4 Charge: -1
- L-arginine: symbol ARG; initial 1; CHEBI:CHEBI&3A32682; PubChem 1549073; KEGG C00062; cas 74-79-3. FORMULA: C6H15N4O2 Charge: 1
- L-asparagine: symbol ASN; initial 1; CHEBI:CHEBI&3A58048; PubChem 6992089; KEGG C00152; cas 70-47-3. FORMULA: C4H8N2O3 Charge: 0
- 5-phospho-α-D-ribose 1-diphosphate: symbol PRPP; initial 1; CHEBI:CHEBI&3A58017; PubChem 20848918; KEGG C00119; cas 13270-65-0. FORMULA: C5H8O14P3 Charge: -5
- L-histidine: symbol HIS; initial 1; CHEBI:CHEBI&3A57595; PubChem 6971009; KEGG C00135; cas 71-00-1. FORMULA: C6H9N3O2 Charge: 0
- L-isoleucine: symbol ILE; initial 1; CHEBI:CHEBI&3A58045; PubChem 7043901; cas 73-32-5; KEGG C00407. FORMULA: C6H13N1O2 Charge: 0
- L-leucine: symbol LEU; initial 1; CHEBI:CHEBI&3A57427; PubChem 7045798; KEGG C00123; cas 61-90-5. FORMULA: C6H13N1O2 Charge: 0
- L-lysine: symbol LYS; initial 1; CHEBI:CHEBI&3A32551; PubChem 5460926; KEGG C00047; cas 56-87-1. FORMULA: C6H15N2O2 Charge: 1
- L-methionine: symbol MET; initial 1; CHEBI:CHEBI&3A57844; PubChem 6992087; KEGG C00073; cas 63-68-3. FORMULA: C5H11N1O2S1 Charge: 0
- L-proline: symbol PRO; initial 1; CHEBI:CHEBI&3A60039; PubChem 6971047; KEGG C00148; cas 147-85-3. FORMULA: C5H9N1O2 Charge: 0
- L-threonine: symbol THR; initial 1; CHEBI:CHEBI&3A57926; PubChem 6971019; KEGG C00188; cas 72-19-5. FORMULA: C4H9N1O3 Charge: 0
- L-tryptophan: symbol TRP; initial 1; CHEBI:CHEBI&3A57912; PubChem 6923516; cas 6912-86-3; KEGG C00078; cas 73-22-3. FORMULA: C11H12N2O2 Charge: 0
- L-tyrosine: symbol TYR; initial 1; CHEBI:CHEBI&3A58315; PubChem 6942100; KEGG C00082; cas 60-18-4. FORMULA: C9H11N1O3 Charge: 0
- L-valine: symbol VAL; initial 1; CHEBI:CHEBI&3A57762; PubChem 6971018; KEGG C00183; cas 72-18-4. FORMULA: C5H11N1O2 Charge: 0
- L-phenylalanine: symbol PHE; initial 1; CHEBI:CHEBI&3A58095; PubChem 6925665; KEGG C00079; cas 63-91-2. FORMULA: C9H11N1O2 Charge: 0
- L-alanine: symbol L__45__ALPHA__45__ALANINE; initial 1; CHEBI:CHEBI&3A57972; PubChem 7311724; KEGG C00041; cas 56-41-7. FORMULA: C3H7N1O2 Charge: 0
- L-cysteine: symbol CYS; initial 1; CHEBI:CHEBI&3A35235; PubChem 6419722; cas 4371-52-2; KEGG C00097; cas 52-90-4. FORMULA: C3H7N1O2S1 Charge: 0
- CTP: initial 1; PubChem 7058166; CHEBI:CHEBI&3A37563; KEGG C00063; cas 65-47-4. FORMULA: C9H12N3O14P3 Charge: -4
- dCTP: symbol DCTP; initial 1; CHEBI:CHEBI&3A61481; PubChem 25244665; KEGG C00458; cas 2056-98-6. FORMULA: C9H12N3O13P3 Charge: -4
- dUTP: symbol DUTP; initial 1; CHEBI:CHEBI&3A61555; PubChem 25244408; KEGG C00460; cas 1173-82-6. FORMULA: C9H11N2O14P3 Charge: -4
- dTTP: symbol TTP; initial 1; PubChem 11988283; CHEBI:CHEBI&3A37568; KEGG C00459; cas 365-08-2. FORMULA: C10H13N2O14P3 Charge: -4
- UTP: initial 1; PubChem 7058168; CHEBI:CHEBI&3A46398; KEGG C00075; cas 63-39-8. FORMULA: C9H11N2O15P3 Charge: -4
- IMP: initial 1; CHEBI:CHEBI&3A58053; PubChem 7140378; cas 131-99-7; KEGG C00130. FORMULA: C10H11N4O8P1 Charge: -2
- GTP: initial 1; PubChem 7058167; CHEBI:CHEBI&3A37565; KEGG C00044; cas 86-01-1. FORMULA: C10H12N5O14P3 Charge: -4
- dATP: symbol DATP; initial 1; CHEBI:CHEBI&3A61404; PubChem 25320183; KEGG C00131; cas 1927-31-7. FORMULA: C10H12N5O12P3 Charge: -4
- dGTP: symbol DGTP; initial 1; CHEBI:CHEBI&3A61429; PubChem 25246112; KEGG C00286; cas 2564-35-4. FORMULA: C10H12N5O13P3 Charge: -4
- MALONYL-ACP: symbol MALONYL__45__ACP; initial 1. FORMULA: C3H3Acp1O3 Charge: 0
- FAPart: initial 1. FORMULA: C3H3Acp1O3 Charge: 0
- FAInit: initial 1. FORMULA: H1Acp1 Charge: 0
- FAElongation: initial 1. FORMULA: C2H4 Charge: 0
- Placeholder for a LIPID: symbol LIPID; initial 1. FORMULA: Charge: 0
- isopentenyl diphosphate: symbol DELTA3__45__ISOPENTENYL__45__PP; initial 1; CHEBI:CHEBI&3A128769; PubChem 15983957; KEGG C00129. FORMULA: C5H9O7P2 Charge: -3
- Placeholder for a PEPTIDOGLYCAN: symbol PEPTIDOGLYCAN; initial 1. FORMULA: Charge: 0
- Placeholder for a PROTEIN: symbol PROTEIN; initial 1. FORMULA: Charge: 0
- A Single carbon unit with the protein composition.: symbol SINGLE_CARBON_PROTEIN; initial 1. FORMULA: Charge: 0
- Charge balanced Peptidoglycan for the cell Wall: symbol Biomass_Peptiodoglycan; initial 1. FORMULA: Charge: 0
- A Single carbon unit of the cell wall composition.: symbol SINGLE_CARBON_CELLWALL; initial 1. FORMULA: Charge: 0
- A Single carbon unit of the LIPID composition: symbol SINGLE_CARBON_LIPID; initial 1. FORMULA: Charge: 0
- Copmosition of the nucleic acids: symbol NUCCOMPUNIT; initial 1. FORMULA: Charge: 0
- A Single carbon unit of the NUCLEIC ACID composition: symbol SINGLE_CARBON_NUCLEOTIDE; initial 1. FORMULA: Charge: 0
- A one carbon unit of Biomass: symbol biomass_E; initial 1; fixed. FORMULA: Charge: 0

Reactions
1. R_TEC_AMMONIA: ammonia (AMMONIA_E) <=> ammonia (AMMONIA)
2. R_TEC_CARBONUPtake: Placeholder for Carbon Uptake (CarbonUptake_E) => Placeholder for Carbon Uptake (CarbonUptake)
3. R_TEC_CELLOBIOSE: cellobiose (CELLOBIOSE_E) + 12 Placeholder for Carbon Uptake (CarbonUptake) => cellobiose (CELLOBIOSE)
4. R_TEC_GLC: β-D-glucose (GLC_E) + 6 Placeholder for Carbon Uptake (CarbonUptake) => β-D-glucose (GLC)
5. R_TEC_GLYCEROL: glycerol (GLYCEROL_E) + 3 Placeholder for Carbon Uptake (CarbonUptake) => glycerol (GLYCEROL)
6. R_TEC_NITRATE: Conserved Quantity of External Protons representing pH + nitrate (NITRATE_E) => nitrate (NITRATE) + H+ (PROTON)
7. R_TEC_Pi: 2 Conserved Quantity of External Protons representing pH + phosphate (Pi_E) => phosphate (Pi) + 2 H+ (PROTON)
8. R_TEC_SULFATE: 2 Conserved Quantity of External Protons representing pH + sulfate (SULFATE_E) => sulfate (SULFATE) + 2 H+ (PROTON)
9. R_TEC_WATER: H2O (WATER_E) <=> H2O (WATER)
10. R_TEC_XYLOSE: α-D-xylopyranose (XYLOSE_E) + 5 Placeholder for Carbon Uptake (CarbonUptake) => α-D-xylopyranose (XYLOSE)
11. R_TCE_ACET: H+ (PROTON) + acetate (ACET) <=> Conserved Quantity of External Protons representing pH + 2 Placeholder for Carbon output measurements (CarbonOutput) + acetate (ACET_E)
12. R_TCE_ACETONE: acetone (ACETONE) => acetone (ACETONE_E)
13. R_TCE_ACETimp: 2 Placeholder for Carbon output measurements (CarbonOutput) + acetate (ACET_E) => H+ (PROTON) + acetate (ACET)
14. R_TCE_BUTANEDIOL: BUTANEDIOL => 4 Placeholder for Carbon output measurements (CarbonOutput) + BUTANEDIOL (BUTANEDIOL_E)
15. R_TCE_BUTANOL: n-butanol (BUTANOL) => 4 Placeholder for Carbon output measurements (CarbonOutput) + n-butanol (BUTANOL_E)
16. R_TCE_BUTYRIC_ACID: n-butanoate (BUTYRIC_ACID) + H+ (PROTON) => Conserved Quantity of External Protons representing pH + 4 Placeholder for Carbon output measurements (CarbonOutput) + n-butanoate (BUTYRIC_ACID_E)
17. R_TCE_BiomassCarbOutput: Placeholder for Carbon output measurements (CarbonOutput) => Placeholder for Carbon output measurements (CarbonOutput_E)
18. R_TCE_CARBON-DIOXIDE: CO2 (CARBON__45__DIOXIDE) => Placeholder for Carbon output measurements (CarbonOutput) + CO2 (CARBON__45__DIOXIDE_E)
19. R_TCE_ETOH: ethanol (ETOH) => 2 Placeholder for Carbon output measurements (CarbonOutput) + ethanol (ETOH_E)
20. R_TCE_FORMATE: formate (FORMATE) + H+ (PROTON) => Conserved Quantity of External Protons representing pH + Placeholder for Carbon output measurements (CarbonOutput) + formate (FORMATE_E)
21. R_TCE_L-LACTATE: (S)-lactate + H+ (PROTON) => Conserved Quantity of External Protons representing pH + 3 Placeholder for Carbon output measurements (CarbonOutput) + Lactate
22. R_TCE_NITRITE: nitrite (NITRITE) + H+ (PROTON) <=> Conserved Quantity of External Protons representing pH + nitrite (NITRITE_E)
23. R_TCE_PROPANE-1-2-DIOL: PROPANE-1-2-DIOL (PROPANE__45__1__45__2__45__DIOL) => 3 Placeholder for Carbon output measurements (CarbonOutput) + PROPANE-1-2-DIOL (PROPANE__45__1__45__2__45__DIOL_E)
24. R_TCE_PROTONEFF: Conserved Quantity of External Protons representing pH <=> H+ (PROTON_E)
25. 1.1.1.39-RXN: (S)-malate + NAD+ => NADH + pyruvate + CO2 (CARBON__45__DIOXIDE)
26. 1PFRUCTPHOSN-RXN: ATP + fructose-1-phosphate => fructose-1,6-bisphosphate + ADP + H+ (PROTON)
   GENE_ASSOCIATION: WP_017427150.1 GENE_LIST: WP_017427150.1 Enzyme Name: 1-phosphofructokinase SUBSYSTEM: fructose degradation
27. 1TRANSKETO-RXN: D-sedoheptulose 7-phosphate + D-glyceraldehyde 3-phosphate <=> D-xylulose 5-phosphate + RIBOSE-5P
   GENE_ASSOCIATION: WP_017427246.1 GENE_LIST: WP_017427246.1 Enzyme Name: transketolase SUBSYSTEM: pentose phosphate pathway (non-oxidative branch) SUBSYSTEM: pentose phosphate pathway (partial) SUBSYSTEM: Calvin-Benson-Bassham cycle SUBSYSTEM: xylose degradation IV SUBSYSTEM: pentose phosphate pathway
28. 2.8.3.9-RXN: butanoyl-CoA + acetoacetate <=> acetoacetyl-CoA + n-butanoate (BUTYRIC_ACID)
   Enzyme Name: butyrate-acetoacetate CoA-transferase subunit B; acetate CoA-transferase subunit alpha SUBSYSTEM: glycerol degradation to butanol SUBSYSTEM: pyruvate fermentation to acetone
29. 2OXOGLUTARATEDEH-RXN: coenzyme A + 2-oxoglutarate + NAD+ => NADH + succinyl-CoA + CO2 (CARBON__45__DIOXIDE)
30. 2PGADEHYDRAT-RXN: 2-phospho-D-glycerate <=> H2O (WATER) + phosphoenolpyruvate
   GENE_ASSOCIATION: WP_013368821.1 GENE_LIST: WP_013368821.1 Enzyme Name: enolase; copper amine oxidase N-terminal domain SUBSYSTEM: respiration (anaerobic) SUBSYSTEM: xylose degradation IV SUBSYSTEM: glycolysis I SUBSYSTEM: glycerol degradation to butanol SUBSYSTEM: glycolysis III (glucokinase) SUBSYSTEM: superpathway of glycolysis and Entner-Doudoroff SUBSYSTEM: heterolactic fermentation SUBSYSTEM: gluconeogenesis I
31. D-Fructose 6-phosphate:D-glyceraldehyde-3-phosphate glycolaldehyde transferase: D-xylulose 5-phosphate + D-erythrose 4-phosphate <=> D-fructose 6-phosphate + D-glyceraldehyde 3-phosphate
   GENE_ASSOCIATION: WP_017427246.1 GENE_LIST: WP_017427246.1 Enzyme Name: transketolase SUBSYSTEM: pentose phosphate pathway (non-oxidative branch) SUBSYSTEM: pentose phosphate pathway (partial) SUBSYSTEM: Calvin-Benson-Bassham cycle SUBSYSTEM: xylose degradation IV SUBSYSTEM: pentose phosphate pathway
32. 3-5-ADPRecovery: H2O (WATER) + adenosine 3',5'-bisphosphate => AMP + phosphate (Pi)
33. 3-HYDROXYBUTYRYL-COA-DEHYDROGENASE-RXN: (S)-3-hydroxybutanoyl-CoA + NAD+ <=> acetoacetyl-CoA + NADH + H+ (PROTON)
   Enzyme Name: 3-hydroxybutyryl-CoA dehydrogenase
34. 3PGAREARR-RXN: 3-phospho-D-glycerate <=> 2-phospho-D-glycerate
   GENE_ASSOCIATION: WP_017426030.1 GENE_LIST: WP_017426030.1 Enzyme Name: phosphoglycerate mutase family protein; phosphoglycerate mutase family protein,putative; phosphoglycerate mutase,2,3-bisphosphoglycerate-independent; 2,3-bisphosphoglycerate-dependent phosphoglycerate mutase SUBSYSTEM: xylose degradation IV SUBSYSTEM: glycolysis I SUBSYSTEM: glycerol degradation to butanol SUBSYSTEM: glycolysis III (glucokinase) SUBSYSTEM: superpathway of glycolysis and Entner-Doudoroff SUBSYSTEM: heterolactic fermentation SUBSYSTEM: gluconeogenesis I
35. 5M-THFRecharge: tetrahydrofolate + NADH + L-serine + H+ (PROTON) <=> H2O (WATER) + glycine + 5-methyl-tetrahydrofolate + NAD+